Ephrin type-B receptor 6 (gene EPHB6, UniProt O15197, HMDBP09445, locus 7q33-q35); also called HEP, Tyrosine-protein kinase-defective receptor EPH-6

Organism: Homo sapiens
Type: enzyme
Location: Isoform 3:Secreted (Probable)
General function: Involved in ephrin receptor activity
Specific function: Kinase-defective receptor for members of the ephrin-B family. Binds to ephrin-B1 and ephrin-B2. Modulates cell adhesion and migration by exerting both positive and negative effects upon stimulation with ephrin-B2. Inhibits JNK activation, T cell receptor-induced IL-2 secretion and CD25 expression upon stimulation with ephrin-B2
Domains: SAM_2 (PF07647), Pkinase_Tyr (PF07714), Ephrin_lbd (PF01404), fn3 (PF00041), GCC2_GCC3 (PF07699)

Associated metabolites
Adenosine triphosphate; ADP

Gene Ontology
Component: integral to plasma membrane; integral to membrane; intrinsic to membrane; cell part; membrane part; membrane
Function: ephrin receptor activity; binding; transmembrane receptor protein tyrosine kinase activity; protein tyrosine kinase activity; protein kinase activity; adenyl nucleotide binding; catalytic activity; transferase activity; transferase activity, transferring phosphorus-containing groups; kinase activity; nucleoside binding; purine nucleoside binding; adenyl ribonucleotide binding; atp binding; protein binding
Process: signaling pathway; cell surface receptor linked signaling pathway; phosphorylation; phosphorus metabolic process; signaling; protein amino acid phosphorylation; cellular metabolic process; enzyme linked receptor protein signaling pathway; transmembrane receptor protein tyrosine kinase signaling pathway; metabolic process; phosphate metabolic process

References
PMID 15489334, PMID 16959974, PMID 12690205, PMID 15340161, PMID 12853948, PMID 17344846, PMID 11713248, PMID 9207182, PMID 18425388, PMID 12517763, PMID 15955811, PMID 18754880, PMID 19234485